MAGEA4 (melanoma antigen family A, 4)
Signalling relations curated in SPIKE. Organism: Homo sapiens.

Interacts with: UQCRB (IP) [PMID 16189514]; UQCRQ (Y2H) [PMID 16189514]; PSMD10 (IP) [PMID 16189514]; TRIM69 (IP) [PMID 16189514]; TEKT4 (Y2H) [PMID 16189514, 17145710]; HLA-A (IP) [PMID 16189514]; PIAS2 (Y2H) [PMID 14739298]